MNXR116356: RXN-10421.c

Reaction: a reduced two electron carrier (MNXM36) + 3-chlorobenzoate (MNXM4328) + O2 (MNXM735438) = Acceptor (MNXM8975) + 5-chlorobenzoate-cis-3,4-diol (MNXM9994)
Not balanced or not checked.
Compounds:
- a reduced two electron carrier (MNXM36; metacycM:Donor-H2), H4*, charge 0, SMILES [H][*]([H])([H])[H]
- 3-chlorobenzoate (MNXM4328; chebi:19984), C7H4ClO2, charge -1, SMILES O=C([O-])C1=CC(Cl)=CC=C1
- O2 (MNXM735438; chebi:15379), O2, charge 0, SMILES O=O
- Acceptor (MNXM8975; keggC:C00028)
- 5-chlorobenzoate-cis-3,4-diol (MNXM9994; metacycM:CPD-11220), C7H6ClO4, charge -1, SMILES O=C([O-])C1=C[C@H](O)[C@H](O)C(Cl)=C1
EC numbers: 1.14.12; 1.14.12.-

The same reaction in each source database:
- MetaCyc RXN-10421: 3-chlorobenzoate + dioxygen + a reduced two electron carrier => 5-chlorobenzoate-cis-3,4-diol + an oxidized electron carrier
- ModelSEED rxn20895 (RXN-10421.c): O2 + 3-chlorobenzoate + Donor-H2 = Acceptor + 1-carboxy-3-chloro-4,5-dihydroxycyclohexa-2,6-diene
